A compound

Properties:
* Formula: C30H27O15
* Exact mass: 627.1350
* Mol weight: 627.52

Reactions:
* Delphinidin 3-O-glucoside + Caffeoyl-CoA <=> this compound + CoA (R07926, EC 2.3.1.215)

Pathways:
* Anthocyanin biosynthesis (map00942)

Classification:
* Lipids > PK  Polyketides > PK12 Flavonoids > PK1201 Anthocyanidins
* Phytochemical compounds > Flavonoids > Flavonoids > Anthocyanidins and anthocyanins
* Glycosides > O-glycosides > Anthocyanin glycosides > Glycosylated delphinidin

This compound is Delphinidin 3-O-(6-caffeoyl-beta-D-glucoside).
KEGG compound C16367

Cross-references:
* PubChem: 47205675
* ChEBI: 80474
* LIPIDMAPS: LMPK12010294
* KNApSAcK: C00006879
* J-GLOBAL: J1.002.891D
